SBI-425
Mus musculus, Comparative Toxicogenomics Database, MeSH C000625880

SBI-425 results in decreased activity of protein:
- Alpl (PMID 27466191)

Interactions in context:
- ALPL gene mutant form results in increased susceptibility to SBI-425 (PMID 27466191)
- [ALPL gene mutant form results in increased susceptibility to SBI-425] which results in increased expression of FOS mRNA (PMID 27466191)
